Pathway: peptidoglycan biosynthesis
Organism: Bacillus cereus (strain Q1)

Class: Cell wall biogenesis

Member: Phospho-N-acetylmuramoyl-pentapeptide-transferase, gene mraY (BCQ_3699), UniProt B9IVZ0, EC 2.7.8.13
  UDP-N-acetyl-alpha-D-muramoyl-L-alanyl-gamma-D-glutamyl-meso-2,6-diaminopimeloyl-D-alanyl-D-alanine + di-trans,octa-cis-undecaprenyl phosphate = di-trans,octa-cis-undecaprenyl diphospho-N-acetyl-alpha-D-muramoyl-L-alanyl-D-glutamyl-meso-2,6-diaminopimeloyl-D-alanyl-D-alanine + UMP [RHEA:28386]
  Cofactors: Mg(2+)
  Location: Cell membrane; Multi-pass membrane protein
  Function: Catalyzes the initial step of the lipid cycle reactions in the biosynthesis of the cell wall peptidoglycan: transfers peptidoglycan precursor phospho-MurNAc-pentapeptide from UDP-MurNAc-pentapeptide onto the lipid carrier undecaprenyl phosphate, yielding undecaprenyl-pyrophosphoryl-MurNAc-pentapeptide, known as lipid I.
  Evidence for the pathway: by sequence model
Member: UDP-N-acetylmuramate--L-alanine ligase, gene murC (BCQ_4501), UniProt B9J189, EC 6.3.2.8
  UDP-N-acetyl-alpha-D-muramate + L-alanine + ATP = UDP-N-acetyl-alpha-D-muramoyl-L-alanine + ADP + phosphate + H(+) [RHEA:23372]
  Location: Cytoplasm
  Function: Cell wall formation.
  Evidence for the pathway: by sequence model
Member: UDP-N-acetylmuramoylalanine--D-glutamate ligase, gene murD (BCQ_3698), UniProt B9IVY9, EC 6.3.2.9
  UDP-N-acetyl-alpha-D-muramoyl-L-alanine + D-glutamate + ATP = UDP-N-acetyl-alpha-D-muramoyl-L-alanyl-D-glutamate + ADP + phosphate + H(+) [RHEA:16429]
  Location: Cytoplasm
  Evidence for the pathway: by sequence model
